Pathway figure: RAF‐MEK‐ERK signaling pathway (panel A) and activation via constitutive BRAF activation (panel B) (McCubrey et al., 2007)
Paper: Biological challenges of BRAF inhibitor therapy. Igor Puzanov, et al. Mol Oncol. 2011 Apr;5(2):116-123. PMC5528282, F1

Caption: The RAF‐MEK‐ERK signaling pathway (panel A) and activation via constitutive BRAF activation (panel B) (McCubrey et al., 2007).
